SynGO synapse annotation of Rps24
GO-CAM causal activity model. Organism: Mus musculus.
Rationale: Suppl. Table S1 row 3508. Experimental description: "In-depth protein profiling of the postsynaptic density from mouse hippocampus using data-independent acquisition proteomics."
Gene products: Rps24

Annotated activities:
1. activity of Rps24 [cell fractionation, mass spectrometry: PMID 25211037]
   occurs in: synapse (part of hippocampal formation) [PMID 25211037]